MNXR149376: reaction in the MetaNetX namespace

Reaction: ajmalicine + [Reduced NADPH---hemoprotein reductase] + O2 = serpentine + [Oxidized NADPH---hemoprotein reductase] + 2 H2O
Not balanced or not checked.
Compounds:
- ajmalicine (MNXM102409; chebi:142527), C21H25N2O3, charge 1, SMILES COC(=O)C1=CO[C@@H](C)[C@H]2C[NH+]3CCC4=C(NC5=CC=CC=C54)[C@@H]3C[C@H]12
- [Reduced NADPH---hemoprotein reductase] (MNXM728239; keggC:C03024)
- O2 (MNXM735438; chebi:15379), O2, charge 0, SMILES O=O
- serpentine (MNXM12934; chebi:142531), C21H21N2O3, charge 1, SMILES COC(=O)C1=CO[C@@H](C)[C@H]2C[N+]3=CC=C4C5=CC=CC=C5NC4=C3C[C@H]12
- [Oxidized NADPH---hemoprotein reductase] (MNXM729103; keggC:C03161)
- H2O (WATER; mnx:WATER), H2O, charge 0, SMILES [H]O[H]
EC numbers: 1.14.14.-

The same reaction in each source database:
- KEGG R05849: Ajmalicine + [Reduced NADPH---hemoprotein reductase] + Oxygen <=> Serpentine + [Oxidized NADPH---hemoprotein reductase] + 2 H2O + 2 H+
